A lipid-related gene of Arabidopsis thaliana (LIPID MAPS Proteome Database).

EC Number: 3.1.1.-
Similarity: Belongs to the 'GDSL' lipolytic enzyme family. {ECO:0000305}.
Subcellular Location: Secreted {ECO:0000305}.
BioCyc pathways: triacylglycerol degradation
GO function: hydrolase activity, acting on ester bonds (IEA)
GO process: lipid catabolic process (IEA)
GO component: extracellular region (IEA)
Domains: Lipase, GDSL

The entry described above is AT2G30220, GDSL-like Lipase/Acylhydrolase family protein (Arabidopsis thaliana).